Category: 16p13.13
Organism: Homo sapiens
Source: CancerGeneCensus, chr band

Members (5):
CIITA, RMI2, SNX29, SOCS1, TNFRSF17